3-amino-4-hydroxybenzoate 4-O-methyltransferase
EC 2.1.1.380
Class: Transferases > Transferring one-carbon groups > Methyltransferases
Systematic name: S-adenosyl-L-methionine:3-amino-4-hydroxybenzoate 4-O-methyltransferase
Also called: creN (gene name)

## Reaction
- S-adenosyl-L-methionine + 3-amino-2,4-dihydroxybenzoate = S-adenosyl-L-homocysteine + 3-amino-2-hydroxy-4-methoxybenzoate

## Reactions in KEGG
- S-Adenosyl-L-methionine + 3-Amino-2,4-dihydroxybenzoate <=> S-Adenosyl-L-homocysteine + 3-Amino-2-hydroxy-4-methoxybenzoate (R12928)

## Substrates
- S-adenosyl-L-methionine; 3-amino-2,4-dihydroxybenzoate

## Products
- S-adenosyl-L-homocysteine; 3-amino-2-hydroxy-4-methoxybenzoate

## Pathways
- Biosynthesis of various antibiotics (map00998)
- Metabolic pathways (map01100)
- Biosynthesis of secondary metabolites (map01110)

## Comment
- The enzyme, characterized from the bacterium Streptomyces cremeus, is involved in cremeomycin biosynthesis.

## Orthologs
- 3-amino-4-hydroxybenzoate 4-O-methyltransferase (creN, K25594)

## History
- EC 2.1.1.380 created 2021

## References
- Waldman AJ et al. The Cremeomycin Biosynthetic Gene Cluster Encodes a Pathway for Diazo Formation. Chembiochem 16:2172-5 (2015) PMID:26278892
